Kinetic measurements of one enzymatic reaction
Oryctolagus cuniculus: 6-phosphofructokinase (EC 2.7.1.11), PFKM (P00511). Source: The fructose 6-phosphate site of phosphofructokinase. Epimeric specificity (PMID 131802).
  forward direction; tissue muscle; pH 7.8, 28 °C; concentration(ATP) 0.001 M, Vmax 0.001035 mol s^-1 g^-1, Km(D-Psicose 6-phosphate) 0.003 ± 0.0006 M

Reaction: ATP + D-Psicose 6-phosphate <-> ADP + D-Psicose 1,6-bisphosphate (SABIO-RK)